Lipid and glucose metabolic reprogramming of immune cells in sepsis
Immunometabolic reprogramming in sepsis: mechanisms, clinical endotypes, and therapeutic opportunities. Chibo Liu, et al. Front Immunol. 2026 Mar 30;17(NA). PMC13070790, F2

Lipid and glucose metabolic reprogramming of immune cells in sepsis. (A) Lipopolysaccharide (LPS) stimulation enhances fatty acid and glucose uptake, accelerates the conversion of glucose into lipids, up-regulates triglyceride synthesis and blocks its breakdown, leading to triglyceride accumulation in macrophages. Loss of TREM2 drives these cells to release exosomes enriched in miR-106b-5p; the microRNA targets the mitochondrial membrane protein mitofusin-2 (Mfn2) and lowers its abundance. miR-106b-5p also increases PGC-1α and ERR-α, further suppressing Mfn2. Because Mfn2 binds phosphatidylserine (PS) and promotes mitochondrial phosphatidylethanolamine (PE) biosynthesis, its inhibition compromises mitochondrial membranes. In parallel, miR-106b-5p boosts ROS production and reduces mitochondrial-DNA copy number, producing mitochondrial dysfunction. During sepsis, LPS acting through the JNK pathway down-regulates PPARα, so cells switch to PPARγ to govern energy metabolism. Activated PPARγ dampens NF-κB signaling and lowers IL-1β, TNF-α and IL-6. The short-chain fatty acids butyrate and propionate activate ERK1/2, cause PPARγ phosphorylation and activation, and induce its target genes ANGPTL4 and ADRP, thereby fine-tuning lipid handling. PPARγ activation also restores myocardial expression of the fatty acid uptake receptors VLDLR and LRP, improving energy supply. (B) Sepsis increases plasma-membrane expression of EGFR and Glut1. EGFR forms a complex with TBK1 and Glut1, moving Glut1 from the cytosol to the cell surface and, under LPS challenge, boosting glycolytic-enzyme levels, lactate production and phosphorylation of pyruvate kinase M2 (PKM2). PKM2 inhibits histone deacetylases (HDACs), restraining HMGB1 release, while LPS via TLR4 markedly elevates HIF-1α. HIF-1α binds PKM2, creating a positive-feedback loop that amplifies aerobic glycolysis genes; their interaction requires proline hydroxylation of PKM2 by PHD3. Excess lactate generated by PKM2 further suppresses HDAC activity, sharply increasing HMGB1 acetylation, after which acetylated HMGB1 translocates to the cytosol and is secreted. Moreover, PKM2 driven glycolysis promotes lactate dependent phosphorylation of EIF2AK2, facilitating inflammasome activation

Automatic matches of the figure's words to Homo sapiens gene names (unchecked): TREM2, PPARA, VLDLR, ANGPTL4, MFN2, EGFR, TBK1, EIF2AK2, NLRP3, HMGB1
